One subsystem of Recon3D, a genome-scale metabolic model of Homo sapiens, version 3.01: 9 reactions and 10 genes.

- H2O + FAD => 2 H+ + Flavin Mononucleotide + AMP in the cytosol. FAD Diphosphatase (EC 3.6.1.9), encoded by ENPP1 or ENPP3. PMID 1315502.
- H2O + Flavin Mononucleotide => Orthophosphate + Riboflavin in the cytosol. Acid Phosphatase (FMN) (EC 3.1.3.2), encoded by ACP1 or ACP1 or ACP1 or ACP3 or ACP6 or ACP5. PMID 8522318. INVALID ECO TERM: IFH
- ATP + Riboflavin => H+ + ADP + Flavin Mononucleotide in the cytosol. Riboflavin Kinase (EC 2.7.1.26), encoded by RFK.
- H+ + ATP + Flavin Mononucleotide => Diphosphate + FAD in the cytosol. FMN Adenylyltransferase (EC 2.7.7.2), encoded by FLAD1 or FLAD1. PMID 16643857, 17049878.
- H+ + NADH + FAD <=> NAD+ + FADH2 in the cytosol. RE3347C (EC 1.5.1.29), no gene assigned. PMID 10620517.
- H2O + FAD => 2 H+ + AMP + Flavin Mononucleotide in the extracellular space. FAD Diphosphatase (EC 3.6.1.18, 3.6.1.9), encoded by ENPP1.
- Oxygen + 4 H+ + 4 Iron (Fe2+) => 2 H2O + 4 Iron (Fe3+) in the cytosol. Ferroxidase (EC 1.16.3.1), encoded by HEPH.
- H2O + Nicotinamide Ribotide => Orthophosphate + N-Ribosylnicotinamide in the cytosol. 5-Nucleotidase (dTMP) (EC 3.1.3.35, 3.1.3.5, 3.1.3.89), no gene assigned. PMID 21749716. taken from RBC model
- H+ + NADPH + FAD => NADP+ + FADH2 in the cytosol. FADH2:NADP+ Oxidoreductase (EC 1.5.1.30), encoded by BLVRB. PMID 10620517.

Subsystem: Vitamin B2 metabolism